Inosine
organism not stated, Comparative Toxicogenomics Database, MeSH D007288

Interactions in context:
- 9-deaza-9-(3-thienylmethyl)guanine inhibits the reaction [[PNP protein co-treated with Dithiothreitol co-treated with Inosine] results in increased reduction of Arsenates] (PMID 12730608)
- forodesine inhibits the reaction [[PNP protein co-treated with Dithiothreitol co-treated with Inosine] results in increased reduction of Arsenates] (PMID 12730608)
- [PNP protein co-treated with dihydrolipoic acid co-treated with Inosine] results in increased chemical synthesis of Arsenites (PMID 12730608)
- [PNP protein co-treated with dihydrolipoic acid co-treated with Inosine] results in increased reduction of Arsenates (PMID 12730608)
- [PNP protein co-treated with Dithiothreitol co-treated with Inosine] results in increased chemical synthesis of Arsenites (PMID 12730608)
- [PNP protein co-treated with Dithiothreitol co-treated with Inosine] results in increased reduction of Arsenates (PMID 12730608)
- PNP protein results in increased cleavage of Inosine (PMID 12730608)

Effects on cell and tissue processes:
- Inosine inhibits the reaction [TNFSF10 protein results in increased apoptotic process], in HT29 Cells (PMID 15878985)
